MNXR131337: maltose-6'-phosphate glucosidase

Reaction: beta-D-glucose 6-phosphate + 4-Chloro-2-nitrophenol = 4-Chloro-2-Nitrophenyl 6-phospho-beta-D-glucoside + H2O
Not balanced or not checked.
Compounds:
- beta-D-glucose 6-phosphate (MNXM1105856; chebi:58247), C6H11O9P, charge -2, SMILES O=P([O-])([O-])OC[C@H]1O[C@@H](O)[C@H](O)[C@@H](O)[C@@H]1O
- 4-Chloro-2-nitrophenol (MNXM164291; sabiorkM:23005), C6H4ClNO3, charge 0, SMILES O=[N+]([O-])C1=C(O)C=CC(Cl)=C1
- 4-Chloro-2-Nitrophenyl 6-phospho-beta-D-glucoside (MNXM166330; sabiorkM:27741)
- H2O (WATER; mnx:WATER), H2O, charge 0, SMILES [H]O[H]
EC numbers: 3.2.1.122 (maltose-6'-phosphate glucosidase)

The same reaction in each source database:
- SABIO-RK 12448: H2O + 4-Chloro-2-Nitrophenyl 6-phospho-beta-D-glucoside = beta-D-Glucose 6-phosphate + 4-Chloro-2-nitrophenol
